YAF2: pathway-derived functional interactions
Reactome functional interaction network. Organism: Homo sapiens.

YAF2 is acted on by [expression control] TCF7L2.
YAF2 is functionally linked, without direction, to [same complex, shared input] CBX3, E2F6, EHMT1, EHMT2, MAX, MGA, TFDP1.
YAF2 is functionally linked, without direction, to [same complex] AUTS2, CSNK2A1, CSNK2A2, CSNK2B, L3MBTL2, PCGF5, PCGF6, RING1, RNF2.